# RHAG
Organism: Homo sapiens
Protein name: Ammonium transporter Rh type A

Ligands in cell-cell communication lists:
1. ICAM4 (Intercellular adhesion molecule 4): listed by Baccin 2019 (via LIANA), CellTalkDB, Cellinker (via LIANA), LIANA consensus, LRdb, NicheNet v2, OmniPath ligrecextra, Ramilowski 2015, iTALK; literature supported; PMID 8563755, 16189514